Organism: Homo sapiens

Complexes listed under this subunit:
- [this subunit] x2 [PDB; PDB:4q1c, PDB:4jlk, PDB:4q18, PDB:4kcg, PDB:4q1e, PDB:3mjr, PDB:2no1, PDB:3kfx]

Subunit: DCK